FIP1L1/PDGFRA+ eosinophil signaling.FIP1L1/PDGFRA+ primary eosinophils express upregulated IL-5 receptor (IL-5RA) and JAK2/STAT5 pathway may be involved in FIP1L1/PDGFRA induced disease development(; ; )
Current Concepts on the Pathogenesis of the Hypereosinophilic Syndrome/Chronic Eosinophilic Leukemia. Yoshiyuki Yamada, et al. Transl Oncogenomics. 2006;1:53-63. PMC3642145, F2

FIP1L1/PDGFRα+ eosinophil signaling.FIP1L1/PDGFRα+ primary eosinophils express upregulated IL-5 receptor (IL-5Rα) and JAK2/STAT5 pathway may be involved in FIP1L1/PDGFRα induced disease development(; ; ). FIP1L1/PDGFRα may phosphorylate ERK1/2 though its direct signal or indirect signal such as transactivation(; ). There is a possibility that CCR3/ERK1/2 pathway is amplified by FIP1L1/PDGFRα+(). It is speculated that the integrated signaling may upregulate the expressions α4 integrin and Siglec-F ().

Possible Homo sapiens genes, matched automatically to the figure's text: CCR3, IL5RA, JAK2
